Reaction: 6 acetylthiohex 2 enoyl CoA + FADH2 = 6 Acetylthiohexanoyl CoA + FAD
Not balanced or not checked.
Compounds:
- 6 acetylthiohex 2 enoyl CoA (MNXM1091994; biggM:6ath2coa)
- FADH2 (MNXM1105762; chebi:58307), C27H33N9O15P2, charge -2, SMILES CC1=CC2=C(C=C1C)N(C[C@H](O)[C@H](O)[C@H](O)COP(=O)([O-])OP(=O)([O-])OC[C@H]1O[C@@H](N3C=NC4=C3N=CN=C4N)[C@H](O)[C@@H]1O)C1=C(N2)C(=O)NC(=O)N1
- 6 Acetylthiohexanoyl CoA (MNXM1091996; biggM:6athcoa)
- FAD (MNXM1364149; chebi:57692), C27H33N9O15P2, charge 0, SMILES CC1=CC2=C(C=C1C)N(C[C@H](O)[C@H](O)[C@H](O)COP(=O)(O)OP(=O)(O)OC[C@H]1O[C@@H](N3C=NC4=C3N=CN=C4N)[C@H](O)[C@@H]1O)C1=NC(=O)NC(=O)C1=N2

The same reaction in each source database:
- BiGG: Flavin adenine dinucleotide reduced + 6 acetylthiohex 2 enoyl CoA = Flavin adenine dinucleotide oxidized + 6 Acetylthiohexanoyl CoA

Names: Acyl CoA dehydrogenase 6 acetylthiohexanoyl CoA

Source identifiers: BiGG ACOAD20f
MetaNetX MNXR154240
